GKAP1 (G kinase anchoring protein 1)
Signalling relations curated in SPIKE. Organism: Homo sapiens.

Interacts with: UBQLN4 (IP) [PMID 16713569]; HBP1 (Y2H) [PMID 16713569]; HGS (IP) [PMID 16189514, 16713569]; UBQLN1 (IP) [PMID 16713569]; FXR2 (IP) [PMID 16189514, 16713569]